Curated chemical-gene interactions, Comparative Toxicogenomics Database
Organism: Electrophorus electricus

The compound results in decreased activity of protein:
- ACHE (PMID 17590326)

Compound: Malathion (MeSH D008294)
